Variant: BRIP1 mutation
KEGG variant 83990v1, Homo sapiens
Type: Loss of function
Gene: BRIP1  BRCA1 interacting DNA helicase 1

## Variations
* mutations; OmimVar: 605882

## Networks
* Interstrand crosslink repair (nt06508)

## Diseases
* Breast cancer (H00031)
* Fanconi anemia (H00238)

## References
* Levran O et al. The BRCA1-interacting helicase BRIP1 is deficient in Fanconi anemia. Nat Genet 37:931-3 (2005) PMID:16116424
